Organism: Homo sapiens
Source: HGNC, mainclass

Members (4):
1. RXFP1, RXFP2, RXFP3, RXFP4

Category: Relaxin family peptide receptors